Reaction: S-adenosyl-L-methionine:3-amino-4-hydroxybenzoate 4-O-methyltransferase
KEGG reaction R12928

Equation
S-Adenosyl-L-methionine + 3-Amino-2,4-dihydroxybenzoate <=> S-Adenosyl-L-homocysteine + 3-Amino-2-hydroxy-4-methoxybenzoate

Compounds
- S-Adenosyl-L-methionine (C00019, C15H22N6O5S)
- S-Adenosyl-L-homocysteine (C00021, C14H20N6O5S)
- 3-Amino-2-hydroxy-4-methoxybenzoate (C22425, C8H9NO4)
- 3-Amino-2,4-dihydroxybenzoate (C22455, C7H7NO4)

Pathways
- Biosynthesis of various antibiotics (map00998)
- Metabolic pathways (map01100)
- Biosynthesis of secondary metabolites (map01110)

Modules
- Cremeomycin biosynthesis, aspartate/3,4-AHBA => cremeomycin (M00951)

Enzymes
- 3-amino-4-hydroxybenzoate 4-O-methyltransferase (EC 2.1.1.380)

Orthologs
- 3-amino-4-hydroxybenzoate 4-O-methyltransferase (creN, K25594)

Cross-references
- RHEA: 69003
